Pathway: L-lysine biosynthesis via DAP pathway
Organism: Methylobacillus flagellatus (strain ATCC 51484 / DSM 6875 / VKM B-1610 / KT)

Class: Amino-acid biosynthesis

Sub-pathway: LL-2,6-diaminopimelate from (S)-tetrahydrodipicolinate (succinylase route)
Step 1 of 3: 2,3,4,5-tetrahydropyridine-2,6-dicarboxylate N-succinyltransferase, gene dapD (Mfla_1866), UniProt Q1H054, EC 2.3.1.117
  (S)-2,3,4,5-tetrahydrodipicolinate + succinyl-CoA + H2O = (S)-2-succinylamino-6-oxoheptanedioate + CoA [RHEA:17325]
  Location: Cytoplasm
  Evidence for the pathway: by sequence model
Step 3 of 3: Succinyl-diaminopimelate desuccinylase, gene dapE (Mfla_1869), UniProt Q1H051, EC 3.5.1.18
  N-succinyl-(2S,6S)-2,6-diaminopimelate + H2O = (2S,6S)-2,6-diaminopimelate + succinate [RHEA:22608]
  Cofactors: Zn(2+), Co(2+)
  Evidence for the pathway: by sequence model
